Casein kinase 2 beta polypeptide (gene CSNK2B, UniProt P67870, HMDBP10475, locus 6p21-p12|6p21.3); also called SubName: Casein kinase 2, beta polypeptide, SubName: Casein kinase 2, beta polypeptide, isoform CRA_b, SubName: cDNA, FLJ92126, Homo sapiens casein kinase 2, beta polypeptide (CSNK2B), mRNA

Organism: Homo sapiens
Type: enzyme
General function: Involved in protein kinase regulator activity
Domains: CK_II_beta (PF01214)

Associated metabolites
Adenosine triphosphate; ADP

Gene Ontology
Component: protein kinase ck2 complex; macromolecular complex; protein complex
Function: enzyme regulator activity; kinase regulator activity; protein kinase regulator activity